Triacylglycerol (18:1(11Z)/18:1(11Z)/18:4(5Z,9Z,12Z,15Z)) (cpd30586) in ModelSEED biochemistry

Formed in:
- 1,2-Diacyl-sn-glycerol (1,2-di-(11Z)-octadecenoyl, 18:1(11Z)/18:1(11Z)) + coniferonyl-coa <=> CoA + Triacylglycerol (18:1(11Z)/18:1(11Z)/18:4(5Z,9Z,12Z,15Z)) (rxn34822)
Consumed in:
- H2O + Triacylglycerol (18:1(11Z)/18:1(11Z)/18:4(5Z,9Z,12Z,15Z)) <=> 1,2-Diacyl-sn-glycerol (1,2-di-(11Z)-octadecenoyl, 18:1(11Z)/18:1(11Z)) + coniferonic acid (18:4(5Z,9Z,12Z,15Z)) (rxn35116)